# MFS transporter, MHS family, citrate/tricarballylate:H+ symporter
KEGG ortholog K03288
Symbol: citA, tcuC

Functional classification
* KEGG Orthology (KO) > Brite Hierarchies > Protein families: signaling and cellular processes > Transporters
* Transporters > Major facilitator superfamily (MFS) > Organic acid transporters > Metabolite:H+ symporter (MHS) family

Cross-references
* COG: COG0477
* TC: 2.A.1.6.1 2.A.1.6.7

References
* Lewis JA et al. The Tricarballylate utilization (tcuRABC) genes of Salmonella enterica serovar Typhimurium LT2. J Bacteriol 186:1629-37 (2004) doi:10.1128/JB.186.6.1629-1637.2004
